Possible Homo sapiens genes, matched automatically to the figure's text: PMVK, MVD, FES

Caption: Engineering of terpenoid pathways. a) Metabolic network of terpenoid biosynthesis. Toxic intermediates are labeled with skull signs and known enzyme inhibition by intermediates is indicated. Bottleneck enzymes that have been subjected to optimization/engineering are highlighted in bold. Two novel pathways, nDXP and IUP, provide alternative entry points to terpenoid biosynthesis. b) Balancing gene expression for taxadiene (22) production in E. coli. The copy number of the constructs are labeled with upper case letters: H: high, M: medium, L: low, and S: single copy. The relative strength of the promoter is labeled with lower case letters: s: strong and m: medium. This tuning led to 15,000-fold increase in taxatidene titer. c) Two FPP (9)-responsive promoters were implemented to dynamically control the expression of MVA pathway genes and the terpene cyclase gene in order to prevent the accumulation of toxic FPP (9).
Paper: Bacterial terpene biosynthesis: challenges and opportunities for pathway engineering. Eric J N Helfrich, et al. Beilstein J Org Chem. 2019;15:2889-2906. PMC6902898, F11
Pathway figure: Engineering of terpenoid pathways
